MNXR113524: 1-deoxypentalenate,reduced ferredoxin:oxygen oxidoreductase

Reaction: a reduced ferredoxin [iron-sulfur] cluster + O2 + 1-deoxypentalenate = an oxidized ferredoxin [iron-sulfur] cluster + (2R,5R,8S,9R)-9-Hydroxy-2,10,10-trimethyltricyclo[6.3.0.01,5]undec-6-ene-6-carboxylic acid + H2O
Not balanced or not checked.
Compounds:
- a reduced ferredoxin [iron-sulfur] cluster (MNXM169; metacycM:Reduced-ferredoxins), Fe2S2*8, charge 1, SMILES [*][*][Fe+2]1([*][*])[S-2][Fe+3]([*][*])([*][*])[S-2]1
- O2 (MNXM735438; chebi:15379), O2, charge 0, SMILES O=O
- 1-deoxypentalenate (MNXM7995; chebi:68650), C15H21O2, charge -1, SMILES C[C@@H]1CC[C@H]2C(C(=O)[O-])=C[C@@H]3CC(C)(C)C[C@@]132
- an oxidized ferredoxin [iron-sulfur] cluster (MNXM178; metacycM:Oxidized-ferredoxins), Fe2S2*8, charge 2, SMILES [*][*][Fe+3]1([*][*])[S-2][Fe+3]([*][*])([*][*])[S-2]1
- (2R,5R,8S,9R)-9-Hydroxy-2,10,10-trimethyltricyclo[6.3.0.01,5]undec-6-ene-6-carboxylic acid (MNXM732310; chebi:181928), C15H22O3, charge 0, SMILES C[C@@H]1CC[C@H]2C(C(=O)O)=C[C@@H]3[C@@H](O)C(C)(C)CC132
- H2O (WATER; mnx:WATER), H2O, charge 0, SMILES [H]O[H]
EC numbers: 1.14.15.11 (pentalenic acid synthase)

The same reaction in each source database:
- KEGG R10158 (1-deoxypentalenate,reduced ferredoxin:oxygen oxidoreductase): 1-Deoxypentalenate + Reduced ferredoxin + Oxygen <=> Pentalenate + Oxidized ferredoxin + H2O
- ModelSEED rxn40047 (1-deoxypentalenate,reduced ferredoxin:oxygen oxidoreductase): O2 + 2 H+ + Reducedferredoxin + 1-Deoxypentalenate = H2O + Oxidizedferredoxin + Pentalenate
